R-S-Cysteinylglycine + H2O <=> S-Substituted L-cysteine + Glycine
KEGG reaction R04951

[Equation]
R-S-Cysteinylglycine + H2O <=> S-Substituted L-cysteine + Glycine

[Compounds]
* H2O (C00001, H2O)
* Glycine (C00037, C2H5NO2)
* S-Substituted L-cysteine (C05726, C3H6NO2SR)
* R-S-Cysteinylglycine (C05729, C5H9N2O3SR)

[Substrate-product pairs]
* Glycine / R-S-Cysteinylglycine (RC00096)
* S-Substituted L-cysteine / R-S-Cysteinylglycine (RC00141)

[Pathways]
* Glutathione metabolism (map00480)
* Metabolic pathways (map01100)

[Enzymes]
* leucyl aminopeptidase (EC 3.4.11.1)
* 3.4.13.7 Glu-Glu dipeptidase (EC 3.4.11.2)
* PepB aminopeptidase (EC 3.4.11.23)
* (EC 3.4.13.-)

[Orthologs]
* leucyl aminopeptidase (CARP, pepA, K01255): Arabidopsis LAP1, AT4G30910, LAP2; E. coli pepA
* aminopeptidase N (pepN, K01256): Arabidopsis AT1G63770; E. coli pepN
* dipeptidase D (pepD, K01270): E. coli pepD
* PepB aminopeptidase (pepB, K07751): E. coli pepB
* aminopeptidase N (ANPEP, CD13, K11140): human ANPEP
* cytosol aminopeptidase (LAP3, K11142): human LAP3
* Cys-Gly metallodipeptidase DUG1 (DUG1, K15428): budding yeast DUG1
